# LRFN4
Organism: Homo sapiens
Protein name: Leucine-rich repeat and fibronectin type-III domain-containing protein 4

Receptors in cell-cell communication lists:
PTPRD (Receptor-type tyrosine-protein phosphatase delta): listed by CellChatDB v2, CellPhoneDB v5, ConnectomeDB2025, ICELLNET v2, NicheNet v2, OmniPath ligrecextra; PTPR signalling; cell-cell contact; Signaling by Leucine Rich Repeat And Fibronectin; ligand-receptor; Cell adhesion; inferred from the human pair; PMID 29674953, 23916315, 29100073, 34966732, 32822567, 26321637
PTPRS (Receptor-type tyrosine-protein phosphatase S): listed by CellChatDB v2, CellPhoneDB v5, ConnectomeDB2025, ICELLNET v2, NicheNet v2, OmniPath ligrecextra; PTPR signalling; cell-cell contact; Signaling by Leucine Rich Repeat And Fibronectin; ligand-receptor; Cell adhesion; inferred from the human pair; PMID 29674953, 23916315, 29100073, 34966732, 32822567, 26321637
PTPRF (Receptor-type tyrosine-protein phosphatase F): listed by CellChatDB v2, CellPhoneDB v5, ConnectomeDB2025, ICELLNET v2, OmniPath ligrecextra; PTPR signalling; cell-cell contact; Signaling by Leucine Rich Repeat And Fibronectin; ligand-receptor; Cell adhesion; inferred from the human pair; PMID 29674953, 23916315, 29100073, 34966732, 32822567, 26321637